Automatic matches of the figure's words to Homo sapiens gene names (unchecked): BTG2, SPRY1, SPRY2, PDCD4, RREB1, RHOB, FASLG, APAF1, IRS1, MYC

Caption: Extensive feedback and feedforward loops between Ras signaling and miRNAs. In this simplified view of receptor tyrosine kinase (RTK) signaling, extracellular stimulation activates a Ras small GTPase (e.g. K-ras) and a kinase cascade including MAP kinase (MAPK), which regulates downstream transcriptional activators such as AP-1 and transcriptional repressors such as RREB1. In addition to regulating the expression of protein-coding genes, these transcription factors also regulate miRNA genes. AP-1 directly activates mir-21, an oncogenic miRNA that blocks multiple inhibitors of Ras signaling, including BTG2, SPRY1/2, and PDCD4, thereby establishing a potent feed-forward loop. RREB-1 directly represses the mir-143/145 cluster, which in turn have tumor suppressor activity by feedback repression of Kras and RREB1. These miRNAs also have other targets, many of which contribute to their oncogenic or tumor suppressive activities; as well, other miRNAs regulate Ras pathway components.
Paper: Control of microRNA biogenesis and transcription by cell signaling pathways. Abil Saj, et al. Curr Opin Genet Dev. ;21(4):504-510. PMC3149747, Figure 2
Pathway figure: Extensive feedback and feedforward loops between Ras signaling and miRNAs
